EC 2.1.1.6: catechol O-methyltransferase (BRENDA) (part 6 of 9)
Reaction: S-adenosyl-L-methionine + a catechol = S-adenosyl-L-homocysteine + a guaiacol

IC50 (continued):
- 0.0703 mM for N-methyl-1-[(5E)-5,6,7-trideoxy-7-[5-(4-fluorophenyl)-2,3-dihydroxybenzamido]-beta-D-ribo-hept-5-enofuranosyl]-1H-1,2,4-triazole-3-carboxamide (liver homogenate, substrate benzene-1,2-diol, pH 7.6, 37°C); Rattus norvegicus [Ellermann 2011]
- 0.08 mM for (-)epicatechin (IC50: 0.06 mM with 2-hydroxyestradiol as substrate, IC50: 0.08 mM with 4-hydroxyestradiol as substrate); Homo sapiens [Chen 2005]
- 0.0895 mM for N-methyl-1-[(5E)-5,6,7-trideoxy-7-[5-(4-fluorophenyl)-2,3-dihydroxybenzamido]-beta-D-ribo-hept-5-enofuranosyl]-1H-imidazole-4-carboxamide (liver homogenate, substrate benzene-1,2-diol, pH 7.6, 37°C); Rattus norvegicus [Ellermann 2011]
- 0.09 mM for N-[[(2R,3S,4R,5R)-5-(6-amino-9H-purin-9-yl)-3,4-dihydroxy-tetrahydrofuran-2-yl]methyl]-2,3-dihydroxy-5-nitrobenzene-1-carboxamide (IC50: 0.09 mM, very potent bisubstrate inhibitor); Homo sapiens [Lerner 2003]
- 0.1 mM for N-ethyl-3,4-dihydroxyamphetamine (isoform sCOMT, in phosphate buffer (pH 7.4)); Homo sapiens [Meyer 2009]
- 0.2 mM for 3,4-dihydroxymethamphetamine (isoform sCOMT, in phosphate buffer (pH 7.4)); Homo sapiens [Meyer 2009]
- 0.3 mM for 1,2-dihydroxy-4-[2-(methylamino)butyl]benzene (isoform sCOMT, in phosphate buffer (pH 7.4)); Homo sapiens [Meyer 2009]
- 0.336 mM for 1-[(5E)-5,6,7-trideoxy-7-(2,3-dihydroxy-5-nitrobenzamido)-beta-D-ribo-hept-5-enofuranosyl]pyridin-4(1H)-one (liver homogenate, substrate benzene-1,2-diol, pH 7.6, 37°C); Rattus norvegicus [Ellermann 2011]

KM:
- assay conditions; Rattus norvegicus [Borges 1998]
- assay method; Streptomyces griseus [Dhar 2000]
- kinetics and mechanism; Homo sapiens [Lotta 1995]
- overview: Km values of liver, heart and brain enzymes with various substrates; Rattus norvegicus [Borchardt 1978]
- pH-dependence of Km, methods for kinetic studies; Sus scrofa [Raxworthy 1986]
- 0.000148 mM for 2-hydroxyestradiol (male heart); Rattus norvegicus [Zaccharia L.C.; Dubey 2003]
- 0.00015 mM for 2-hydroxyestradiol (membrane-bound enzyme form); Oryctolagus cuniculus [Bonifacio 2007]
- 0.00017 mM for epigallocatechin gallate; Sus scrofa [Lu 2003]
- 0.000215 mM for 2-hydroxyestradiol (female heart); Rattus norvegicus [Zaccharia L.C.; Dubey 2003]
- 0.00027 mM for 2-hydroxyestradiol (soluble enzyme form); Oryctolagus cuniculus [Bonifacio 2007]
- 0.00032 mM for 2-hydroxyestradiol; Homo sapiens [Chen 2005]
- 0.000356 mM for 2-hydroxyestradiol (female kidney); Rattus norvegicus [Zaccharia L.C.; Dubey 2003]
- 0.00037 mM for 4-hydroxyestradiol; Homo sapiens [Chen 2005]
- 0.000407 mM for 2-hydroxyestradiol (male kidney); Rattus norvegicus [Zaccharia L.C.; Dubey 2003]
- 0.0005 mM for dopamine; Clarias gariepinus [Timmers 1988]
- 0.0006 mM for Catecholestradiol; Clarias gariepinus [Timmers 1988]
- 0.0009-0.003 mM for epinephrine (membrane-bound enzyme form); Rattus norvegicus [Bonifacio 2007]
- 0.00091 mM for isoproterenol (membrane-bound enzyme form); Oryctolagus cuniculus [Bonifacio 2007]
- 0.001 mM for 2-hydroxyestradiol (COMT from placenta, in Tris-HCl buffer (10mM, pH 7.4), at 37°C); Homo sapiens [Zhu 2009]
- 0.0012 mM for Catecholestrone; Clarias gariepinus [Timmers 1988]
- 0.0014 mM for adrenaline (brain MB-COMT, native); Rattus norvegicus [Bonifacio 2000]
- 0.0015 mM for fisetin (S-COMT, 0.25 mM S-adenosyl-L-methionine); Homo sapiens [Bai 2007]
- 0.0015 mM for quercetin (S-COMT, 0.25 mM S-adenosyl-L-methionine); Homo sapiens [Bai 2007]
- 0.0022 mM for catechin (MB-COMT, 0.25 mM S-adenosyl-L-methionine); Homo sapiens [Bai 2007]
- 0.0022-0.0082 mM for (-)-epicatechin; Homo sapiens [Zhu 2000]
- 0.0024 mM for 4-hydroxyequilenin (pH 7.8); Homo sapiens [Yao 2003]
- 0.0025 mM for adrenaline (liver MB-COMT, native); Rattus norvegicus [Bonifacio 2000]
- 0.0031 mM for S-adenosyl-L-methionine; Homo sapiens [Rivett 1982]
- 0.0031 mM for S-adenosyl-L-methionine (cosubstrate esculetin); Candida tropicalis [Veser 1987]
- 0.0032 mM for 2-hydroxyestradiol (MB-COMT, 0.1 mM S-adenosyl-L-methionine); Homo sapiens [Bai 2007]
- 0.0033 mM for dopamine; Homo sapiens [Rivett 1982]
- 0.0033 mM for dopamine (membrane-bound enzyme form, brain); Homo sapiens [Bonifacio 2007]
- 0.0035 mM for 4-hydroxyestradiol (COMT from placenta, in Tris-HCl buffer (10mM, pH 7.4), at 37°C); Homo sapiens [Zhu 2009]
- 0.0035 mM for S-adenosyl-L-methionine (pH 7.4, 37°C); Sus scrofa domesticus [Yalcin 2010]
- 0.0036 mM for 2-hydroxyestradiol (S-COMT, 0.1 mM S-adenosyl-L-methionine); Homo sapiens [Bai 2007]
- 0.0038 mM for p-nitrocatechol; Rattus norvegicus [Rhee 1988]
- 0.0039-0.0067 mM for (-)-epigallocatechin; Homo sapiens [Zhu 2000]
- 0.004 mM for epigallocatechin gallate; Homo sapiens [Lu 2003]
- 0.0043 mM for epicatechin (MB-COMT, 0.25 mM S-adenosyl-L-methionine); Homo sapiens [Bai 2007]
- 0.0045 mM for 4-hydroxyestradiol (S-COMT, 0.1 mM S-adenosyl-L-methionine); Homo sapiens [Bai 2007]
- 0.0048 mM for epigallocatechin gallate; Rattus norvegicus [Lu 2003]
- 0.00501 mM for S-adenosyl-L-methionine (membrane-bound activity); Rattus norvegicus [Tsunoda 2004]
- 0.0055 mM for norepinephrine (corebral cortex, membrane-bound form); Rattus norvegicus [Masuda 2003]
- 0.0055-0.114 mM for norepinephrine (membrane-bound enzyme form); Rattus norvegicus [Bonifacio 2007]
- 0.0058 mM for S-adenosyl-L-methionine (cosubstrate: 4-hydroxyestradiol, MB-COMT); Homo sapiens [Bai 2007]
- 0.00587 mM for norepinephrine (cerebellum, membrane-bound form); Rattus norvegicus [Masuda 2003]
- 0.0061 mM for quercetin; Sus scrofa [Zhu 1994]
- 0.0061 mM for S-adenosyl-L-methionine; Homo sapiens [Wang 2003]
- 0.0062 mM for esculetin; Candida tropicalis [Veser 1987]
- 0.0064 mM for 4-hydroxyestradiol (MB-COMT, 0.1 mM S-adenosyl-L-methionine); Homo sapiens [Bai 2007]
- 0.0064 mM for aesculetin (pH 7.4, 37°C); Sus scrofa domesticus [Yalcin 2010]
- 0.0069 mM for quercetin; Cricetinae [Zhu 1994]
- 0.00697 mM for S-adenosyl-L-methionine (soluble enzyme); Rattus norvegicus [Masuda 2003]
- 0.0081 mM for epigallocatechin; Sus scrofa [Lu 2003]
- 0.00836 mM for catechol (pH 7.5, 25°C); Solanum lycopersicum [Mageroy 2012]
- 0.00837 mM for norepinephrine (brain stem, membrane-bound form); Rattus norvegicus [Masuda 2003]
- 0.00863 mM for S-adenosyl-L-methionine (soluble activity); Rattus norvegicus [Tsunoda 2004]
- 0.0089 mM for catechin (S-COMT, 0.25 mM S-adenosyl-L-methionine); Homo sapiens [Bai 2007]
- 0.009 mM for epinephrine (membrane-bound activity); Rattus norvegicus [Tsunoda 2004]
- 0.00912 mM for norepinephrine (hippocampus, membrane-bound form); Rattus norvegicus [Masuda 2003]
- 0.0093 mM for adrenaline (liver MB-COMT, solubilized); Rattus norvegicus [Bonifacio 2000]
- 0.01 mM for catechol (recombinant enzyme expressed in Escherichia coli, membrane-bound enzyme form); Homo sapiens [Bonifacio 2007]
- 0.0105 mM for norepinephrine (hypophysis, membrane-bound form); Rattus norvegicus [Masuda 2003]
- 0.0113 mM for S-adenosyl-L-methionine (membrane-bound enzyme); Rattus norvegicus [Masuda 2003]
- 0.0113 mM for salvianolic acid B (lung tissue preparation, 37°C, pH not specified in the publication); Rattus norvegicus [Qi 2015]
- 0.0114 mM for norepinephrine (hypothalamus, membrane-bound form); Rattus norvegicus [Masuda 2003]
- 0.0117 mM for epigallocatechin; Homo sapiens, Rattus norvegicus [Lu 2003]
- 0.012 mM for adrenaline (brain MB-COMT, solubilized); Rattus norvegicus [Bonifacio 2000]
- 0.012 mM for epinephrine (membrane-bound enzyme form); Mus musculus [Bonifacio 2007]
- 0.014 mM for 2-hydroxyestradiol-17beta; Homo sapiens [Ball 1972]
- 0.0144 mM for S-adenosyl-L-methionine (cosubstrate: 2-hydroxyestradiol, MB-COMT); Homo sapiens [Bai 2007]
- 0.015 mM for dopamine (recombinant enzyme expressed in Sf9 cells, membrane-bound enzyme form); Homo sapiens [Bonifacio 2007]
- 0.015 mM for esculetin (pH 7.5, temperature not specified in the publication); Schizosaccharomyces pombe [Wang 2019]
- 0.0161 mM for 4-hydroxyestradiol; Homo sapiens [Lambert 2005]
- 0.0162 mM for salvianolic acid B (intestine tissue preparation, 37°C, pH not specified in the publication); Rattus norvegicus [Qi 2015]
- 0.017 mM for dopamine (MB-COMT, 0.1 mM S-adenosyl-L-methionine); Homo sapiens [Bai 2007]
- 0.0172 mM for S-adenosyl-L-methionine; Homo sapiens [Chen 2005]
- 0.0175 mM for 2-hydroxyestradiol; Homo sapiens [Lambert 2005]
- 0.02 mM for (R)-1,2-dihydroxy-4-[2-(methylamino)butyl]benzene (isoform sCOMT, in phosphate buffer (pH 7.4)); Homo sapiens [Meyer 2009]
- 0.02 mM for (S)-1,2-dihydroxy-4-[2-(methylamino)butyl]benzene (isoform sCOMT, in phosphate buffer (pH 7.4)); Homo sapiens [Meyer 2009]
- 0.024 mM for norepinephrine (recombinant enzyme expressed in Sf9 cells, membrane-bound enzyme form); Homo sapiens [Bonifacio 2007]
- 0.0257 mM for epicatechin (S-COMT, 0.25 mM S-adenosyl-L-methionine); Homo sapiens [Bai 2007]
- 0.027 mM for S-adenosyl-L-methionine (S-COMT, recombinant fusion protein); Rattus norvegicus [Bonifacio 2001]
- 0.0288 mM for epinephrine (MB-COMT, 0.1 mM S-adenosyl-L-methionine); Homo sapiens [Bai 2007]
- 0.03 mM for (R)-3,4-dihydroxymethamphetamine (isoform sCOMT, in phosphate buffer (pH 7.4)); Homo sapiens [Meyer 2009]
- 0.03 mM for (S)-3,4-dihydroxymethamphetamine (isoform sCOMT, in phosphate buffer (pH 7.4)); Homo sapiens [Meyer 2009]
- 0.0306 mM for norepinephrine (MB-COMT, 0.1 mM S-adenosyl-L-methionine); Homo sapiens [Bai 2007]
- 0.036 mM for S-adenosyl-L-methionine (recombinant enzyme); Homo sapiens [Passarinha 2008]
- 0.04 mM for S-adenosyl-L-methionine (cosubstrate esculetin); Candida tropicalis [Veser 1987]
- 0.043 mM for R-salsolinol (membrane-bound enzyme form); Sus scrofa [Bonifacio 2007]
- 0.05 mM for dobutamine; Homo sapiens [Yan 2002]
- 0.056 mM for S-adenosyl-L-methionine (cosubstrate 3,4-dihydroxyphenylacetic acid); Sus scrofa [Gulliver 1978]
- 0.07 mM for (S)-N-ethyl-3,4-dihydroxyamphetamine (isoform sCOMT, in phosphate buffer (pH 7.4)); Homo sapiens [Meyer 2009]
- 0.07 mM for salvianolic acid B (kidney tissue preparation, 37°C, pH not specified in the publication); Rattus norvegicus [Qi 2015]
- 0.0797 mM for salvianolic acid B (liver tissue preparation, 37°C, pH not specified in the publication); Rattus norvegicus [Qi 2015]
- 0.09 mM for (R)-N-ethyl-3,4-dihydroxyamphetamine (isoform sCOMT, in phosphate buffer (pH 7.4)); Homo sapiens [Meyer 2009]
- 0.1 mM for catechol (pH not specified in the publication, temperature not specified in the publication); Neotoma albigula [Skopec 2011]
- 0.108 mM for catechol (recombinant enzyme expressed in Escherichia coli, soluble enzyme form); Homo sapiens [Bonifacio 2007]
- 0.1136 mM for S-adenosyl-L-methionine (cosubstrate: 2-hydroxyestradiol, S-COMT); Homo sapiens [Bai 2007]
- 0.12 mM for epinephrine; Rattus norvegicus [Axelrod 1958]
- 0.121 mM for isoproterenol (soluble enzyme form); Oryctolagus cuniculus [Bonifacio 2007]
- 0.145 mM for catechol (pH not specified in the publication, temperature not specified in the publication); Neotoma stephensi [Skopec 2011]
- 0.1453 mM for S-adenosyl-L-methionine (cosubstrate: 4-hydroxyestradiol, S-COMT); Homo sapiens [Bai 2007]
- 0.156 mM for R-salsolinol (soluble enzyme form); Sus scrofa [Bonifacio 2007]
- 0.168-0.345 mM for epinephrine (soluble enzyme form); Rattus norvegicus [Bonifacio 2007]
- 0.169 mM for norepinephrine (heart); Rattus norvegicus [Borchardt 1978]
- 0.207 mM for dopamine (recombinant enzyme expressed in Sf9 cells, soluble enzyme form); Homo sapiens [Bonifacio 2007]
- 0.224 mM for norepinephrine (S-COMT, 0.1 mM S-adenosyl-L-methionine); Homo sapiens [Bai 2007]
- 0.242 mM for epinephrine (soluble enzyme form); Mus musculus [Bonifacio 2007]
- 0.257 mM for adrenaline (liver S-COMT, native); Rattus norvegicus [Bonifacio 2000]
- 0.2632 mM for dopamine (S-COMT, 0.1 mM S-adenosyl-L-methionine); Homo sapiens [Bai 2007]
- 0.266 mM for levodopa (recombinant enzyme expressed in Sf9 cells, membrane-bound enzyme form); Homo sapiens [Bonifacio 2007]
- 0.276 mM for epinephrine (recombinant enzyme); Homo sapiens [Passarinha 2008]
- 0.276 mM for norepinephrine (brain); Rattus norvegicus [Borchardt 1978]
- 0.28 mM for dopamine (soluble enzyme form, brain); Homo sapiens [Bonifacio 2007]
- 0.283 mM for S-adenosyl-L-methionine; Rattus norvegicus [Rhee 1988]
- 0.292 mM for adrenaline (brain S-COMT, native); Rattus norvegicus [Bonifacio 2000]
- 0.295 mM for adrenaline (liver S-COMT, detergent-treated); Rattus norvegicus [Bonifacio 2000]
- 0.304 mM for norepinephrine (corebral cortex, soluble enzyme); Rattus norvegicus [Masuda 2003]
- 0.304-0.464 mM for norepinephrine (soluble enzyme form); Rattus norvegicus [Bonifacio 2007]
- 0.305 mM for norepinephrine (hippocampus, soluble enzyme); Rattus norvegicus [Masuda 2003]
- 0.313 mM for norepinephrine (cerebellum, soluble enzyme); Rattus norvegicus [Masuda 2003]
- 0.369 mM for norepinephrine (recombinant enzyme expressed in Sf9 cells, soluble enzyme form); Homo sapiens [Bonifacio 2007]
- 0.39 mM for norepinephrine (brain stem, soluble enzyme); Rattus norvegicus [Masuda 2003]
- 0.3947 mM for epinephrine (S-COMT, 0.1 mM S-adenosyl-L-methionine); Homo sapiens [Bai 2007]
- 0.428 mM for adrenaline (S-COMT, recombinant fusion protein); Rattus norvegicus [Bonifacio 2001]
- 0.44 mM for dopamine; Homo sapiens [Yan 2002]
- 0.443 mM for norepinephrine (hypothalamus, soluble enzyme); Rattus norvegicus [Masuda 2003]
- 0.465 mM for norepinephrine (hypophysis, soluble enzyme); Rattus norvegicus [Masuda 2003]
- 0.48 mM for adrenaline (brain S-COMT, detergent-treated); Rattus norvegicus [Bonifacio 2000]
- 0.5 mM for 6,7-dihydroxycoumarin; Streptomyces griseus [Dhar 2000]
- 0.59-1 mM for epinephrine (soluble activity); Rattus norvegicus [Tsunoda 2004]
- 0.6 mM for S-adenosyl-L-methionine; Streptomyces griseus [Dhar 2000]
- 0.613 mM for levodopa (recombinant enzyme expressed in Sf9 cells, soluble enzyme form); Homo sapiens [Bonifacio 2007]
- 0.64 mM for 3,4-dihydroxyphenylacetic acid; Sus scrofa [Gulliver 1978]
- 0.725 mM for catechol (pH not specified in the publication, temperature not specified in the publication); Neotoma stephensi [Skopec 2011]
- 0.833 mM for catechol (pH not specified in the publication, temperature not specified in the publication); Neotoma albigula [Skopec 2011]
- 1.856 mM for norepinephrine (liver); Rattus norvegicus [Borchardt 1978]

kcat:
- 0.0289 s-1 for esculetin (pH 7.5, temperature not specified in the publication); Schizosaccharomyces pombe [Wang 2019]
- 0.035 s-1 for 4-hydroxyestradiol (S-COMT, 0.1 mM S-adenosyl-L-methionine); Homo sapiens [Bai 2007]
- 0.04 s-1 for norepinephrine (S-COMT, 0.1 mM S-adenosyl-L-methionine); Homo sapiens [Bai 2007]
- 0.077 s-1 for 4-hydroxyestradiol (MB-COMT, 0.1 mM S-adenosyl-L-methionine); Homo sapiens [Bai 2007]
- 0.085 s-1 for 2-hydroxyestradiol (MB-COMT, 0.1 mM S-adenosyl-L-methionine); Homo sapiens [Bai 2007]
- 0.085 s-1 for epinephrine (S-COMT, 0.1 mM S-adenosyl-L-methionine); Homo sapiens [Bai 2007]
- 0.088 s-1 for dopamine (S-COMT, 0.1 mM S-adenosyl-L-methionine); Homo sapiens [Bai 2007]
- 0.1 s-1 for 4-hydroxyequilenin (pH 7.8); Homo sapiens [Yao 2003]
- 0.17 s-1 for epicatechin (S-COMT, 0.25 mM S-adenosyl-L-methionine); Homo sapiens [Bai 2007]
- 0.18 s-1 for catechin (S-COMT, 0.25 mM S-adenosyl-L-methionine); Homo sapiens [Bai 2007]
- 0.18 s-1 for norepinephrine (MB-COMT, 0.1 mM S-adenosyl-L-methionine); Homo sapiens [Bai 2007]
- 0.19 s-1 for dopamine (MB-COMT, 0.1 mM S-adenosyl-L-methionine); Homo sapiens [Bai 2007]
- 0.25 s-1 for epinephrine (MB-COMT, 0.1 mM S-adenosyl-L-methionine); Homo sapiens [Bai 2007]
- 0.26 s-1 for catechin (MB-COMT, 0.25 mM S-adenosyl-L-methionine); Homo sapiens [Bai 2007]
- 0.315 s-1 for epicatechin (MB-COMT, 0.25 mM S-adenosyl-L-methionine); Homo sapiens [Bai 2007]
- 0.99 s-1 for 2-hydroxyestradiol (S-COMT, 0.1 mM S-adenosyl-L-methionine); Homo sapiens [Bai 2007]
- 9.67 s-1 for catechol (pH 7.5, 25°C); Solanum lycopersicum [Mageroy 2012]

kcat/KM:
- 2.105 mM-1 s-1 for esculetin (pH 7.5, temperature not specified in the publication); Schizosaccharomyces pombe [Wang 2019]

Specific activity:
- 0.00107 µmol/min/mg (pH 7.4, 37°C); Sus scrofa domesticus [Yalcin 2010]
- 0.092 µmol/min/mg (pH 7.0, 37°C); Homo sapiens [Pedro 2015]
- 0.092 µmol/min/mg (purified recombinant human catechol-O-methyltransferase from an Escherichia coli cell extract); Homo sapiens [Passarinha 2008]
- 2172 µmol/min/mg; Rattus norvegicus [Borchardt 1975]

Function:
- malfunction (knockdown of COMT expression in endometrial glandular cells results in increased estrogenic milieu and increased estrogen-induced cell proliferation, and increases the propensity of estrogen or catecholestrogens to induce reactive oxygen species, microsatellite instability, and neoplastic transformation of endometrial glandular cells); Homo sapiens [Salama 2008]
- malfunction (lack of S-COMT does not affect the levels of L-DOPA in plasma or peripheral tissues, whereas in the full COMT-knock-out mice, these levels are increased. The total COMT activity in the S-COMT-deficient mice is 22-47% of that in the wild type mice. In S-COMT-deficient mice, MB-COMT in the liver and the duodenum is able to O-methylate about one-half of exogenous L-Dopa); Mus musculus [Kaeenmaeki 2009]
- metabolism (concerted action of cytosolic sulfotransferase SULT1A3 and COMT in dopamine metabolism); Homo sapiens [Yasuda 2009]
- physiological function (COMT gene expression plays a critical role in modulating the hormonal and carcinogenic effects of estrogen and catecholestrogens and, consequently, modifies the risk for estrogen-induced endometrial cancer); Homo sapiens [Salama 2008]
- physiological function (COMT over expression stabilizes microtubules, ameliorates 17beta-estradiol-induced proliferation, inhibits estrogen receptor alpha and progesterone receptor signaling, and reduces hypoxia-inducible factor-1alpha and tissue necrosis factor-alpha-induced aromatase (CYP19) expression in human uterine leiomyoma cells); Homo sapiens [Salama 2009]
- physiological function (catechol-O-methyltransferase COMT2 is essential for auditory function); Mus musculus, Homo sapiens [Du 2008]
- physiological function (exposure to catechol enhances hemin-induced hemoglobin accumulation and induces mRNA expression of erythroid-specific genes in K-562 cells. Treatment with catechol causes a time- and concentration-dependent increase in guaiacol concentration in the medium of cultured K-562 cells. Knock down of COMT expression significantly reduces the production of guaiacol, and the sensitivity of K562 cells to cytotoxicity of catechol significantly increases. Knockdown of COMT expression also eliminates catechol-enhanced erythroid differentiation of K-562 cells. The pretreatment with S-adenosyl-L-methionine or S-adenosyl-L-homocysteine induces a significant increase in hemin-induced hemoglobin synthesis in K-562 cells and the mRNA expression of erythroid specific genes); Homo sapiens [Suriguga 2013]
- physiological function (inhibition of catechol O-methyltransferase by inhibitor tropolone results in a decrease of the total amount of sulfated metabolites of dopamine, epinephrine, isoproterenol, and isoetharine. The sequential methylation and sulfation of dopamine, epinephrine, isoproterenol, and isoetharine is mediated by, respectively, the COMT and the cytosolic sulfotransferase SULT1A3); Homo sapiens [Kurogi 2012]
- physiological function (knockdown of isoform CTOMT1 results in significantly reduced fruit guaiacol emissions. CTOMT1 overexpression results in slightly increased fruit guaiacol emission. Upon supply with exogenously applied catechol, guaiacol production increases in both wild-type and transgenic fruit discs, although to a much greater extent in CTOMT1 overexpressing discs); Solanum lycopersicum [Mageroy 2012]

Expression:
- there are no effects of gonadectomy itself on COMT-s activity, there are significant effects of hormone replacement (supplementation with testosterone propionate or with estradiol for 28 days) but not gonadectomy on the soluble but not the membrane-bound isoform of catechol-O-methyltransferase in both striatum and brain cortex; Rattus norvegicus [Meyers 2010]
- down-regulated (4-(tert-octyl)phenol, benzyl butyl phthalate, diisononyl phthalate, dibutyl phthalate, and dioctyl phthalate inhibit S-COMT protein expression in MCF-7 cells at 72 h, the inhibitory effect is abolished in the presence of the anti-estrogen ICI182780); Homo sapiens [Ho 2008a]
- down-regulated (COMT protein expression is down-regulated in the midsecretory phase of the menstrual cycyle, progesterone down-regulates soluble COMT protein expression); Homo sapiens [Salih 2008]
- down-regulated (COMT protein expression levels are statistically significantly reduced by both, catechol and phenolic metabolites of polychlorinated biphenyls: 2,5-dichlorobiphenyl, 2',5'-dichlorobiphenyl-2-ol, 2',5'-dichlorobiphenyl-2,3-diol, 2',5'-dichlorobiphenyl-3,4-diol, 2',5'-dichlorobiphenyl-4-ol, 2',4'-dichlorobiphenyl-4-ol, 2',4',6'-trichlorobiphenyl-4-ol, 2',4',6'-trichlorobiphenyl-3,4-diol, and 2',4',5'-trichlorobiphenyl-3,4-diol. The changes in COMT expression are abolished in the presence of the anti-estrogen ICI182780); Homo sapiens [Ho 2008b]
- up-regulated (COMT protein expression is up-regulated in the proliferative phase of the menstrual cycyle, estrogen up-regulates soluble COMT protein expression); Homo sapiens [Salih 2008]
- up-regulated (low salinity conditions lead to a significant increase in expression of COMT transcripts in the guts at 24 h, 48 h, 1 week and 2 weeks, gills at 24 h and in the muscle tissues at 48 h, with maximum expression of the COMT levels by 5fold in guts (1 week),1fold in gills (24 h) and 1.5fold in muscle (48 h), respectively); Penaeus monodon [Rajesh 2012]

References:
[Axelrod 1958] Axelrod, J.; Tomchick, R. Enzymatic O-methylation of epinephrine and other catechols (1958), J. Biol. Chem., 233, 702-705.
[Gulliver 1978] Gulliver, P.A.; Tipton, K.F. The purification and properties of pig-liver catechol-O-methyl transferase (1978), Eur. J. Biochem., 88, 439-444.
[Borchardt 1978] Borchardt, R.T.; Cheng, C.F. Purification and characterization of rat heart and brain catechol methyltransferase (1978), Biochim. Biophys. Acta, 522, 49-62.
[Borchardt 1975] Borchardt, R.T.; Cheng, C.F.; Thakker, D.R. Purification of catechol-O-methyltransferase by affinity chromatography (1975), Biochem. Biophys. Res. Commun., 63, 69-77.
[Raxworthy 1986] Raxworthy, M.J.; Gulliver, P.A. The effect of bulk hydrogen ion concentration upon the apparent kinetic parameters of purified pig liver catechol O-methyltransferase (1986), Biochim. Biophys. Acta, 870, 417-425.
[Ball 1972] Ball, P.; Knuppen, R.; Haupt, M.; Breuer, H. Kinetic properties of a soluble catechol O-methyltransferase of human liver (1972), Eur. J. Biochem., 26, 560-569.
[Rivett 1982] Rivett, A.J.; Roth, J.A. Kinetic studies on the O-methylation of dopamine by human brain membrane-bound catechol O-methyltransferase (1982), Biochemistry, 21, 1740-1742.
[Veser 1987] Veser, J. Kinetics and inhibition studies of catechol O-methyltransferase from the yeast Candida tropicalis (1987), J. Bacteriol., 169, 3696-3700.
[Timmers 1988] Timmers, R.J.M.; Lambert, J.G.D. Kinetic studies of catechol-O-methyltransferase from the brain of the African catfish, Clarias gariepinus (1988), Comp. Biochem. Physiol. C Comp. Pharmacol. Toxicol., 91, 399-402.
[Rhee 1988] Rhee, J.; Myung Un, C. Rat liver catechol-O-methyltransferase: Purification and general properties (1988), Hanguk Saenghwahakhoe Chi, 21, 60-67.
[Bonifacio 2000] Bonifacio, M.J.; Vieira-Coelho, M.A.; Borges, N.; Soares-da-Silva, P. Kinetics of rat brain and liver solubilized membrane-bound catechol-O-methyltransferase (2000), Arch. Biochem. Biophys., 384, 361-367.
[Yan 2002] Yan, M.; Webster, L.T., Jr.; Blumer, J.L. Kinetic interactions of dopamine and dobutamine with human catechol-O-methyltransferase and monoamine oxidase in vitro (2002), J. Pharmacol. Exp. Ther., 301, 315-321.
[Bonifacio 2001] Bonifacio, M.J.; Vieira-Coelho, M.A.; Soares-da-Silva, P. Expression and characterization of rat soluble catechol-O-methyltransferase fusion protein (2001), Protein Expr. Purif., 23, 106-112.
[Lotta 1995] Lotta, T.; Vidgren, J.; Tilgmann, C.; Ulmanen, I.; Melen, K.; Julkunen, I.; Taskinen, J. Kinetics of human soluble and membrane-bound catechol O-methyltransferase: A revised mechanism and description of the thermolabile variant of the enzyme (1995), Biochemistry, 34, 4202-4210.
[Zhu 2000] Zhu, B.T.; Patel, U.K.; Cai, M.X.; Conney, A.H. O-Methylation of tea polyphenols catalyzed by human placental cytosolic catechol-O-methyltransferase (2000), Drug Metab. Dispos., 28, 1024-1030.
[Dhar 2000] Dhar, K.; Rosazza, J.P.N. Purification and characterization of Streptomyces griseus catechol O-methyltransferase (2000), Appl. Environ. Microbiol., 66, 4877-4882.
[Borges 1998] Borges, N.; Vieira-Coelho, M.A.; Parada, A.; Soares-Da-Silva, P. Rat liver catechol-O-methyltransferase kinetics and assay methodology (1998), J. Enzyme Inhib., 13, 473-483.
[Zhu 1994] Zhu, B.T.; Ezell, E.L.; Liehr, J.G. Catechol-O-methyltransferase-catalyzed rapid O-methylation of mutagenic flavonoids (1994), J. Biol. Chem., 269, 292-299.
[Masuda 2003] Masuda, M.; Tsunoda, M.; Imai, K. High-performance liquid chromatography-fluorescent assay of catechol-O-methyltransferase activity in rat brain (2003), Anal. Bioanal. Chem., 376, 1069-1073.
[Tsunoda 2004] Tsunoda, M.; Imai, K. An assay for determination of rat adrenal catechol-O-methyltransferase activity: comparison of spontaneously hypertensive rats and Wistar-Kyoto rats (2004), Anal. Bioanal. Chem., 380, 887-890.
[Wang 2003] Wang, S.H.; Kuo, S.C.; Chen, S.C. High-performance liquid chromatography determination of methionine adenosyltransferase activity using catechol-O-methyltransferase-coupled fluorometric detection (2003), Anal. Biochem., 319, 13-20.
[Chen 2005] Chen, D.; Wang, C.Y.; Lambert, J.D.; Ai, N.; Welsh, W.J.; Yang, C.S. Inhibition of human liver catechol-O-methyltransferase by tea catechins and their metabolites: structure-activity relationship and molecular-modeling studies (2005), Biochem. Pharmacol., 69, 1523-1531.
[Lambert 2005] Lambert, J.D.; Chen, D.; Wang, C.Y.; Ai, N.; Sang, S.; Ho, C.T.; Welsh, W.J.; Yang, C.S. Benzotropolone inhibitors of estradiol methylation: kinetics and in silico modeling studies (2005), Bioorg. Med. Chem., 13, 2501-2507.
[Yao 2003] Yao, J.; Li, Y.; Chang, M.; Wu, H.; Yang, X.; Goodman, J.E.; Liu, X.; Liu, H.; Mesecar, A.D.; Van Breemen, R.B.; Yager, J.D.; Bolton, J.L. Catechol estrogen 4-hydroxyequilenin is a substrate and an inhibitor of catechol-O-methyltransferase (2003), Chem. Res. Toxicol., 16, 668-675.
[Lu 2003] Lu, H.; Meng, X.; Yang, C.S. Enzymology of methylation of tea catechins and inhibition of catechol-O-methyltransferase by (-)-epigallocatechin gallate (2003), Drug Metab. Dispos., 31, 572-579.
[Zaccharia L.C.; Dubey 2003] Zaccharia L.C.; Dubey, R.K.; Mi, Z.; Jackson, E.K. Methylation of 2-hydroxyestradiol in isolated organs (2003), Hypertension, 42, 82-87.
[Lerner 2003] Lerner, C.; Masjost, B.; Ruf, A.; Gramlich, V.; Jakob-Roetne, R.; Zurcher, G.; Borroni, E.; Diederich, F. Bisubstrate inhibitors for the enzyme catechol-O-methyltransferase (COMT): influence of inhibitor preorganisation and linker length between the two substrate moieties on binding affinity (2003), Org. Biomol. Chem., 1, 42-49.
[Bai 2007] Bai, H.W.; Shim, J.Y.; Yu, J.; Zhu, B.T. Biochemical and molecular modeling studies of the O-methylation of various endogenous and exogenous catechol substrates catalyzed by recombinant human soluble and membrane-bound catechol-O-methyltransferases (2007), Chem. Res. Toxicol., 20, 1409-1425.
[Bonifacio 2007] Bonifacio, M.J.; Palma, P.N.; Almeida, L.; Soares-da-Silva, P. Catechol-O-methyltransferase and its inhibitors in Parkinsons disease (2007), CNS Drug Rev., 13, 352-379.
[Passarinha 2008] Passarinha, L.A.; Bonifacio, M.J.; Soares-da-Silva, P.; Queiroz, J.A. A new approach on the purification of recombinant human soluble catechol-O-methyltransferase from an Escherichia coli extract using hydrophobic interaction chromatography (2008), J. Chromatogr. A, 1177, 287-296.
[Kaeenmaeki 2009] Kaeenmaeki, M.; Tammimaeki, A.; Garcia-Horsman, J.A.; Myoehaenen, T.; Schendzielorz, N.; Karayiorgou, M.; Gogos, J.A.; Maennistoe, P.T. Importance of membrane-bound catechol-O-methyltransferase in L-DOPA metabolism: a pharmacokinetic study in two types of Comt gene modified mice (2009), Br. J. Pharmacol., 158, 1884-1894.
[Meyer 2009] Meyer, M.R.; Maurer, H.H. Enantioselectivity in the methylation of the catecholic phase I metabolites of methylenedioxy designer drugs and their capability to inhibit catechol-O-methyltransferase-catalyzed dopamine 3-methylation (2009), Chem. Res. Toxicol., 22, 1205-1211.
[Ho 2008a] Ho, P.W.; Chu, A.C.; Kwok, K.H.; Liu, H.F.; Kung, M.H.; Ramsden, D.B.; Ho, S.L. Effects of plasticisers and related compounds on the expression of the soluble form of catechol-O-methyltransferase in MCF-7 cells (2008), Curr. Drug Metab., 9, 276-279.
[Ho 2008b] Ho, P.W.; Garner, C.E.; Ho, J.W.; Leung, K.C.; Chu, A.C.; Kwok, K.H.; Kung, M.H.; Burka, L.T.; Ramsden, D.B.; Ho, S.L. Estrogenic phenol and catechol metabolites of PCBs modulate catechol-O-methyltransferase expression via the estrogen receptor: potential contribution to cancer risk (2008), Curr. Drug Metab., 9, 304-309.
[Salih 2008] Salih, S.; Salama, S.; Fadl, A.; Nagamani, M.; Al-Hendy, A. Expression and cyclic variations of catechol-O-methyl transferase in human endometrial stroma (2008), Fertil. Steril., 90, 789-797.
[Salama 2008] Salama, S.A.; Kamel, M.; Awad, M.; Nasser, A.H.; Al-Hendy, A.; Botting, S.; Arrastia, C. Catecholestrogens induce oxidative stress and malignant transformation in human endometrial glandular cells: protective effect of catechol-O-methyltransferase (2008), Int. J. Cancer, 123, 1246-1254.
[Zhu 2009] Zhu, B.T.; Wang, P.; Nagai, M.; Wen, Y.; Bai, H.W. Inhibition of human catechol-O-methyltransferase (COMT)-mediated O-methylation of catechol estrogens by major polyphenolic components present in coffee (2009), J. Steroid Biochem. Mol. Biol., 113, 65-74.
[Yasuda 2009] Yasuda, S.; Yasuda, T.; Hui, Y.; Liu, M.Y.; Suiko, M.; Sakakibara, Y.; Liu, M.C. Concerted action of the cytosolic sulfotransferase, SULT1A3, and catechol-O-methyltransferase in the metabolism of dopamine in SK-N-MC human neuroblastoma cells (2009), Neurosci. Res., 64, 273-279.
[Meyers 2010] Meyers, B.; DAgostino, A.; Walker, J.; Kritzer, M. Gonadectomy and hormone replacement exert region- and enzyme isoform-specific effects on monoamine oxidase and catechol-O-methyltransferase activity in prefrontal cortex and neostriatum of adult male rats (2010), Neuroscience, 165, 850-862.
[Salama 2009] Salama, S.A.; Kamel, M.W.; Botting, S.; Salih, S.M.; Borahay, M.A.; Hamed, A.A.; Kilic, G.S.; Saeed, M.; Williams, M.Y.; Diaz-Arrastia, C.R. Catechol-O-methyltransferase expression and 2-methoxyestradiol affect microtubule dynamics and modify steroid receptor signaling in leiomyoma cells (2009), PLoS ONE, 4, e7356.
[Du 2008] Du, X.; Schwander, M.; Moresco, E.M.; Viviani, P.; Haller, C.; Hildebrand, M.S.; Pak, K.; Tarantino, L.; Roberts, A.; Richardson, H.; Koob, G.; Najmabadi, H.; Ryan, A.F.; Smith, R.J.; Mueller, U.; Beutler, B. A catechol-O-methyltransferase that is essential for auditory function in mice and humans (2008), Proc. Natl. Acad. Sci. USA, 105, 14609-14614.
[Ellermann 2011] Ellermann, M.; Paulini, R.; Jakob-Roetne, R.; Lerner, C.; Borroni, E.; Roth, D.; Ehler, A.; Schweizer, W.B.; Schlatter, D.; Rudolph, M.G.; Diederich, F. Molecular recognition at the active site of catechol-O-methyltransferase (COMT): adenine replacements in bisubstrate inhibitors (2011), Chemistry, 17, 6369-6381.
[Skopec 2011] Skopec, M.M.; Dearing, M.D. Differential expression and activity of catechol-O-methyl transferase (COMT) in a generalist (Neotoma albigula) and juniper specialist (Neotoma stephensi) woodrat (2011), Comp. Biochem. Physiol. C, 154, 383-390.
[Yalcin 2010] Yalcin, D.; Bayraktar, O. Inhibition of catechol-O-methyltransferase (COMT) by some plant-derived alkaloids and phenolics (2010), J. Mol. Catal. B, 64, 162-166.
[Kurogi 2012] Kurogi, K.; Alazizi, A.; Liu, M.Y.; Sakakibara, Y.; Suiko, M.; Sugahara, T.; Liu, M.C. Concerted actions of the catechol O-methyltransferase and the cytosolic sulfotransferase SULT1A3 in the metabolism of catecholic drugs (2012), Biochem. Pharmacol., 84, 1186-1195.
[Pedro 2015] Pedro, A.; Pereira, P.; Bonifacio, M.; Queiroz, J.; Passarinha, L. Purification of membrane-bound catechol-O-methyltransferase by arginine-affinity chromatography (2015), Chromatographia, 78, 1339-1348.
[Rajesh 2012] Rajesh, S.; Kiruthika, J.; Ponniah, A.G.; Shekhar, M.S. Identification, cloning and expression analysis of catechol-O-methyltransferase (COMT) gene from shrimp, Penaeus monodon and its relevance to salinity stress (2012), Fish Shellfish Immunol., 32, 693-699.
[Mageroy 2012] Mageroy, M.; Tieman, D.; Floystad, A.; Taylor, M.; Klee, H. A Solanum lycopersicum catechol-O-methyltransferase involved in synthesis of the flavor molecule guaiacol (2012), Plant J., 69, 1043-1051.
[Suriguga 2013] Suriguga, M.; Li, X.F.; Li, Y.; Yu, C.H.; Li, Y.R.; Yi, Z.C. The role of catechol-O-methyltransferase in catechol-enhanced erythroid differentiation of K562 cells (2013), Toxicol. Appl. Pharmacol., 273, 635-643.
[Qi 2015] Qi, Q.; Cao, L.; Li, F.; Wang, H.; Liu, H.; Hao, H.; Hao, K. Salvianolic acid B as a substrate and weak catechol-O-methyltransferase inhibitor in rats (2015), Xenobiotica, 45, 820-827.
[Wang 2019] Wang, Q.; Teng, M.; Li, X. Functional and structural characterization of a novel catechol-O-methyltransferase from Schizosaccharomyces pombe (2019), IUBMB Life, 71, 330-339 .